systemic inflammation leading to hepatic steatosis leads to Activation, AKT2
Key event relationship 541, AOP-Wiki
Upstream event: systemic inflammation leading to hepatic steatosis
Downstream event: Activation, AKT2

Part of:
- AKT2 activation leading to hepatic steatosis (AOP 62)